RHEA:72931: proatranorin IV + reduced [NADPH--hemoprotein reductase] + O2 = atranorin + oxidized [NADPH--hemoprotein reductase] + 2 H2O + H(+)

Left side:
- proatranorin IV: CHEBI:192556; formula C19H20O8, charge 0; SMILES COC(=O)c1c(C)cc(OC(=O)c2c(C)cc(O)c(CO)c2O)c(C)c1O
- reduced [NADPH--hemoprotein reductase]: GENERIC:11964; reactive part FMNH2 (CHEBI:57618)
- O2 [dioxygen]: CHEBI:15379; formula O2, charge 0; SMILES O=O
Right side:
- atranorin: CHEBI:144119; formula C19H18O8, charge 0; SMILES COC(=O)c1c(C)cc(OC(=O)c2c(C)cc(O)c(C=O)c2O)c(C)c1O
- oxidized [NADPH--hemoprotein reductase]: GENERIC:11965; reactive part FMN (CHEBI:58210)
- H(+) [hydron]: CHEBI:15378; formula H, charge 1; SMILES [H+]
- 2 x H2O [water]: CHEBI:15377; formula H2O, charge 0; SMILES O
Reaction SMILES (left to right): COC(=O)C1=C(O)C(C)=C(OC(=O)C2=C(O)C(CO)=C(O)C=C2C)C=C1C.CC1=C(C)C=C2C(=C1)NC1=C(NC(=O)NC1=O)N2C[C@H](O)[C@H](O)[C@H](O)COP(=O)([O-])[O-].O=O>>COC(=O)C1=C(O)C(C)=C(OC(=O)C2=C(O)C(C=O)=C(O)C=C2C)C=C1C.CC1=C(C)C=C2C(=C1)/N=C1/C(=O)[N-]C(=O)N=C1N2C[C@H](O)[C@H](O)[C@H](O)COP(=O)([O-])[O-].[H]O[H].[H]O[H].[H+]
Status: approved, chemically balanced.
Cross-references: MetaCyc RXN-22767

Enzymes curated in Swiss-Prot (1 proteins, 1 organisms):
- Stereocaulon alpinum (Alpine snow lichen) (Stereocaulon paschale var. alpinum): atr2, Cytochrome P450 monooxygenase atr2 (A0A8F4SN83; physiological direction left-to-right; experimental; PMID:34154413)

Literature: PMID:34154413
